Pathway: isopentenyl diphosphate biosynthesis via DXP pathway
Organism: Neisseria meningitidis serogroup C / serotype 2a (strain ATCC 700532 / DSM 15464 / FAM18)

Class: Isoprenoid biosynthesis

Sub-pathway: isopentenyl diphosphate from 1-deoxy-D-xylulose 5-phosphate
Step 2 of 6: 2-C-methyl-D-erythritol 4-phosphate cytidylyltransferase, gene ispD (NMC1442), UniProt A1KUV0, EC 2.7.7.60
  2-C-methyl-D-erythritol 4-phosphate + CTP + H(+) = 4-CDP-2-C-methyl-D-erythritol + diphosphate [RHEA:13429]
  Evidence for the pathway: by sequence model
Step 3 of 6: 4-diphosphocytidyl-2-C-methyl-D-erythritol kinase, gene ispE (NMC0815), UniProt A1KTB5, EC 2.7.1.148
  4-CDP-2-C-methyl-D-erythritol + ATP = 4-CDP-2-C-methyl-D-erythritol 2-phosphate + ADP + H(+) [RHEA:18437]
  Evidence for the pathway: by sequence model
Step 4 of 6: 2-C-methyl-D-erythritol 2,4-cyclodiphosphate synthase, gene ispF (NMC1441), UniProt A1KUU9, EC 4.6.1.12
  4-CDP-2-C-methyl-D-erythritol 2-phosphate = 2-C-methyl-D-erythritol 2,4-cyclic diphosphate + CMP [RHEA:23864]
  Cofactors: a divalent metal cation
  Function: Involved in the biosynthesis of isopentenyl diphosphate (IPP) and dimethylallyl diphosphate (DMAPP), two major building blocks of isoprenoid compounds. Catalyzes the conversion of 4-diphosphocytidyl-2-C-methyl-D-erythritol 2-phosphate (CDP-ME2P) to 2-C-methyl-D-erythritol 2,4-cyclodiphosphate (ME-CPP) with a corresponding release of cytidine 5-monophosphate (CMP).
  Evidence for the pathway: by sequence model
Step 5 of 6: 4-hydroxy-3-methylbut-2-en-1-yl diphosphate synthase (flavodoxin), gene ispG (NMC1247), UniProt A1KUD8, EC 1.17.7.3
  (2E)-4-hydroxy-3-methylbut-2-enyl diphosphate + oxidized [flavodoxin] + H2O + 2 H(+) = 2-C-methyl-D-erythritol 2,4-cyclic diphosphate + reduced [flavodoxin] [RHEA:43604]
  Cofactors: [4Fe-4S] cluster
  Evidence for the pathway: by sequence model
Step 6 of 6: 4-hydroxy-3-methylbut-2-enyl diphosphate reductase, gene ispH (NMC0385), UniProt A1KS64, EC 1.17.7.4
  isopentenyl diphosphate + 2 oxidized [2Fe-2S]-[ferredoxin] + H2O = (2E)-4-hydroxy-3-methylbut-2-enyl diphosphate + 2 reduced [2Fe-2S]-[ferredoxin] + 2 H(+) [RHEA:24488]
  dimethylallyl diphosphate + 2 oxidized [2Fe-2S]-[ferredoxin] + H2O = (2E)-4-hydroxy-3-methylbut-2-enyl diphosphate + 2 reduced [2Fe-2S]-[ferredoxin] + 2 H(+) [RHEA:24825]
  Cofactors: [4Fe-4S] cluster
  Function: Catalyzes the conversion of 1-hydroxy-2-methyl-2-(E)-butenyl 4-diphosphate (HMBPP) into a mixture of isopentenyl diphosphate (IPP) and dimethylallyl diphosphate (DMAPP). Acts in the terminal step of the DOXP/MEP pathway for isoprenoid precursor biosynthesis.
  Evidence for the pathway: by sequence model
